hsa-miR-6800-3p
Mus musculus, miRTarBase

Content: experimentally tested microRNA to target interactions; genes are those of the organism named

Weak evidence from HITS-CLIP聽, PMID 24038734 (1):
Txlna
